MNXR121256: DNA-3'-diphospho-5'-guanosine diphosphatase

Reaction: GMP (MNXM1101285) + a 3' phosphooligo-deoxyribonucleotide (MNXM162915) + 2 H(+) (MNXM1) = a [DNA]-(3')-diphospho-(5')-guanosine (MNXM163714) + H2O (WATER)
Mass and charge balanced.
EC numbers: 3.6.1.72 (DNA-3'-diphospho-5'-guanosine diphosphatase)

The same reaction in each source database:
- MetaCyc RXN-17912: a [DNA]-(3')-diphospho-(5')-guanosine + H2O => a [DNA]-nucleotide-3'-phosphate + GMP + 2 H+
